Pathway figure: DIETARY HYPERGLYCEMIA, GLYCEMIC INDEX AND METABOLIC RETINAL DISEASES
Paper: DIETARY HYPERGLYCEMIA, GLYCEMIC INDEX AND METABOLIC RETINAL DISEASES. Chung-Jung Chiu, et al. Prog Retin Eye Res. ;30(1):18-53. PMC4005015, Fig. 5
Automatic matches of the figure's words to Homo sapiens gene names (unchecked): ARNT, ARNT2, HIF3A, PDGFB, PRKD3, PRKCQ, EPAS1, HIF1A, TGFB3, RELB, PRKCA, PRKCB, TNF, PRKCH, PRKCZ, AGER, NFKB1, TGFB2, PRKCD, PRKCE, PRKCG, NFKB2, REL, PRKCI, IL1B, TGFB1, RELA

Caption: The hyperglycemia-induced intracellular AGE precursors, such as MGO, induce pathological consequences in four routes, 1) direct intracellular glycation of proteins, including proteins involved in the regulation of gene transcription, such as NF-κB, 2) inhibiting enzymes responsible for protein degradation, such as proteasomal (including ubiquitin) and lysosomal systems, 3) the intracellular AGEs precursors can diffusing out of the cell and modify nearby cells (even the same cell itself), extracellular matrix, such as Bruch’s membrane and choroidal capillary membranes, and 4) the intracellular AGEs precursors diffusing out of the cell to modify circulating proteins in the blood, which in turn activate RAGE on pro-inflammatory cells or CECs, thereby causing the production of inflammatory cytokines and/or growth factors.
